Pathway figure: Monoclonal Antibody-Based Treatments for Neuromyelitis Optica Spectrum Disorders: From Bench to Bedside
Paper: Monoclonal Antibody-Based Treatments for Neuromyelitis Optica Spectrum Disorders: From Bench to Bedside. Wenli Zhu, et al. Neurosci Bull. 2020 Oct;36(10):1213-1224. PMC7532256, F2
Possible Homo sapiens genes, matched automatically to the figure's text: CD19, IL6, VEGFA, AQP4, C5

Caption: Pharmacological targets of antibodies in the mechanisms of NMO pathogenesis. The entry of AQP4-IgG produced by plasma cells into the CNS through the BBB plays an important role in the pathogenesis of NMO. Tocilizumab and satralizumab specifically bind to interleukin (IL)-6 receptors and block the IL-6 signaling pathway and reduce plasma cells derived from B cells. Inebilizumab specifically binds to CD19 and rituximab specifically binds to CD20, deleting B cells that inhibit the B/T-cell interaction, decreasing pro-inflammatory cytokines, increasing regulatory T cells, and modulating the T-cell compartment. Aquaporumab specifically binds to astrocyte AQP4 to block the binding of AQP4-IgG and AQP4, thus decreasing CDC and ADCC; C1qmAb specifically binds to complement C1q to block the classical complement pathway. Eculizumab specifically binds to complement C5 and blocks all terminal pathways of complement activation (classical, lectin, and alternative) and prevents the formation of MAC. Bevacizumab specifically binds to VEGF-A, which is beneficial for the BBB and decreases the entry of AQP4–IgG and inflammatory cells into the CNS, especially in acute NMO exacerbations. mAbs specifically block the pathological processes of NMO, thereby reducing astrocyte lysis, oligodendrocyte loss, demyelination, and neuron loss. IL-6, interleukin-6; IL-6R, IL-6 receptor; VEGF-A, vascular endothelial growth factor A; VEGFR2, VEGF receptor 2; AQP4, aquaporin-4; CDC, complement-dependent cytotoxicity; MAC, membrane attack complex; NMO, neuromyelitis optica; BBB, blood brain barrier; CNS, central nervous system.
